EC 1.3.1.21: 7-dehydrocholesterol reductase (BRENDA) (part 2 of 3)
Reaction: cholesterol + NADP+ = cholesta-5,7-dien-3beta-ol + NADPH + H+

Protein in Rattus norvegicus: studied in [Srikantaiah 1978, Björkhem 1973, Banik 1971, Dempsey 1964, Niemiro 1965, Dempsey 1965, Trzaskos 1983, Wilton 1968, Lee 1997, Waterham 2000, Shefer 1998, Honda 1999, Anbalagan 2004, Correa-Cerro 2005]; ORF0 (Q9E2H5), Dhcr7 (Q9Z2Z8) (ORF0 (Q9E2H5): full-length gene, genomic DNA; 5 isozymes of enzyme Dhcr7 through alternative splicing of gene Dhcr7, i.e. splicing variants Dhcr7-AS-1-5; Dhcr7 (Q9Z2Z8): alternatively spliced variant 1, i.e. Dhcr7-AS-1; 5 isozymes of enzyme Dhcr7 through alternative splicing of gene Dhcr7; Dhcr7 (Q9Z2Z8): alternatively spliced variant 2, i.e. Dhcr7-AS-2; 5 isozymes of enzyme Dhcr7 through alternative splicing of gene Dhcr7; Dhcr7 (Q9Z2Z8): alternatively spliced variant 4, i.e. Dhcr7-AS-4; 5 isozymes of enzyme Dhcr7 through alternative splicing of gene Dhcr7) [Lee 2002]; Dhcr7 (Q9Z2Z8) [Tuckey 2021]
Reaction and mechanism in Rattus norvegicus: cholesterol + NADP+ = cholesta-5,7-dien-3beta-ol + NADPH + H+ (mechanism) [Shefer 1998]
Natural substrates and products in Rattus norvegicus: cholesta-5,7-dien-3-beta-ol + NADPH -> cholesterol + NADP+ [Srikantaiah 1978, Björkhem 1973, Niemiro 1965, Trzaskos 1983, Wilton 1968, Lee 1997, Shefer 1998, Honda 1999]; cholesta-5,7-dien-3-beta-ol + NADPH -> cholesterol + NADP+ (cholesterol formation outside myelin sheath) [Banik 1971]; cholesta-5,7-dien-3-beta-ol + NADPH -> cholesterol + NADP+ (cholesterol biosynthesis) [Dempsey 1964, Dempsey 1965, Waterham 2000]; cholesta-5,7-dien-3-beta-ol + NADPH -> cholesterol + NADP+ (reversibility of the reaction in vivo could not be proven) [Dempsey 1964]; cholesta-5,7-dien-3beta-ol + NADPH -> cholesterol + NADP+ (enzyme catalyzes the terminal step in cholesterol biosynthesis by reducing 7-dehydrocholesterol) [Lee 2002]; enzyme is regulated through tissue-specific transcription and differential alternative splicing, enzyme is induced when sterols are depleted both in vivo and in vitro [Lee 2002]; cholesta-5,7-dien-3beta-ol + NADPH -> cholesterol + NADP+ [Anbalagan 2004, Correa-Cerro 2005]; enzyme is essential for steroidogenesis, enzyme is not regulated by the luteinizing hormone LH [Anbalagan 2004]; 7-dehydrodesmosterol + NADPH -> desmosterol + NADP+ [Correa-Cerro 2005]
Substrates and products in Rattus norvegicus: cholesta-5,7-dien-3alpha-ol + NADPH -> epicholesterol + NADP+ (i.e. 7-dehydroepicholesterol, 25% activity of that with 7-dehydrocholesterol) [Srikantaiah 1978]; cholesta-5,7-dien-3beta-ol + NADPH -> cholesterol + NADP+ [Srikantaiah 1978, Björkhem 1973, Banik 1971, Dempsey 1964, Niemiro 1965, Dempsey 1965, Trzaskos 1983, Lee 1997, Waterham 2000, Shefer 1998, Honda 1999]; cholesta-5,7-dien-3beta-ol + NADPH -> cholesterol + NADP+ (isotope effects) [Wilton 1968]; cholesta-7-en-3beta-ol + NADPH -> ? (low activity) [Lee 1997]; cholesta-7-en-3beta-ol + NADPH -> ? (i.e. lathosterol) [Lee 1997, Waterham 2000]; ergosta-5,7,22-trien-3beta-ol + NADPH -> ergosta-5,22-diene-3beta-ol + NADP+ (i.e. ergosterol) [Lee 1997, Waterham 2000, Honda 1999]; ergosta-5,7,22-trien-3beta-ol + NADPH -> ergosta-5,22-diene-3beta-ol + NADP+ (enzyme activity diet-inducible: 2.6fold by 0.5% ergosterol and 5fold by 5.0% cholestyramine and 0.1% lovastatin) [Lee 1997]; ergosterol + NADP+ <=> ? [Lee 1997]; 7-dehydrositosterol + NADPH -> sitosterol + NADP+ (25% of that with 7-dehydrocholesterol) [Shefer 1998]; cholesta-7-en-3beta-ol + NADPH -> ? (not:) [Shefer 1998]; ergosta-5,7,22-trien-3beta-ol + NADPH -> ergosta-5,22-diene-3beta-ol + NADP+ (25% activity of that with 7-dehydrocholesterol) [Shefer 1998]; cholesta-5,7-dien-3beta-ol + NADPH -> cholesterol + NADP+ (i.e. 7-dehydrocholesterol) [Lee 2002, Anbalagan 2004, Correa-Cerro 2005]; 20,22-hydroxylumisterol-3 + NADPH + H+ -> ? + NADP+ [Tuckey 2021]; 20S-hydroxy-7-dehydrocholesterol + NADPH + H+ -> 20S-hdroxycholesterol + NADP+ [Tuckey 2021]; 22-hydroxylumisterol-3 + NADPH + H+ -> ? + NADP+ [Tuckey 2021]; 27-hydroxydehydrocholesterol + NADPH + H+ -> 27-hydroxycholesterol + NADP+ [Tuckey 2021]; 7-dehydrodesmosterol + NADPH + H+ -> desmosterol + NADP+ [Tuckey 2021]; 7-hydroxycholesterol + NADPH + H+ -> cholesterol + NADP+ [Tuckey 2021]; ergosterol + NADPH + H+ -> brassicasterol + NADP+ [Tuckey 2021]; lumisterol-3 + NADPH + H+ -> ? + NADP+ [Tuckey 2021]; no substrates: 8-dehydrocholesterol or 20S-hydroxylumisterol [Tuckey 2021]
Cofactors in Rattus norvegicus: NADPH [Björkhem 1973, Dempsey 1964, Dempsey 1965, Trzaskos 1983, Lee 1997, Waterham 2000, Shefer 1998, Honda 1999, Lee 2002, Correa-Cerro 2005]
Activators (+) in Rattus norvegicus: Sterol carrier protein (from cytosol, required for activity, probably identical with lipid transfer protein) [Srikantaiah 1978]; Tween 80 (can substitute carrier protein) [Srikantaiah 1978]; Lipid transfer protein (cytosolic, activity enhancement which is inhibited by addition of Tween 80, probably identical with sterol carrier protein) [Trzaskos 1983]; enzyme is induced when sterols are depleted both in vivo and in vitro [Lee 2002]
Inhibitors (-) in Rattus norvegicus: 7-dehydrocholesterol (depending on age of rats) [Banik 1971]; trans-1,4-Bis-(2-chlorobenzylaminomethyl)cyclohexane dihydrochloride (i.e. AY-9944, hypercholesterolaemic drug) [Banik 1971, Niemiro 1965, Dempsey 1965, Lee 1997, Waterham 2000]; 1-[p-(beta-Diethylaminoethoxy) phenyl]1-(p-tolyl)-2-(p-chlorophenyl)ethanol (i.e. MER-29 or triparanol) [Niemiro 1965, Dempsey 1965, Lee 1997]; 20,25-Diazacholesterol [Niemiro 1965]; Triparanol [Niemiro 1965]; 3beta-[2-(diethylamino)ethoxy]androst-5-en-17-one (i.e. U18666A) [Lee 1997]; ergosterol (non-competetively, concentration 0.025 mM) [Lee 1997]; 4-(2-[1-(n-chlorocinnamyl) piperazin-4-yl] ethyl) benzoic acid [Waterham 2000]; 4-(2-[1-(n-chlorocinnamyl) piperazin-4-yl] ethyl) benzoic acid (i.e. BM 15.766 non-competitive) [Shefer 1998, Honda 1999]; brassicasterol (higher concentration, competitive) [Shefer 1998]; epicholesterol (higher concentration, competitive) [Shefer 1998]; sitosterol (higher concentration, competitive) [Shefer 1998]; trans-1,4-Bis-(2-chlorobenzylaminomethyl)cyclohexane dihydrochloride (i.e. AY-9944, hypercholesterolaemic drug; non-competitive) [Shefer 1998]; analysis of physiological effects of immunoneutralization of the enzyme in Leydig cells [Anbalagan 2004]; AY9944 (noncompetitive, specific inhibitor) [Correa-Cerro 2005]; BM15.766 (noncompetitive, specific inhibitor) [Correa-Cerro 2005]; 20S-hydroxy-7-dehydrocholesterol (inhibits the conversion of ergosterol to brassicasterol similarly to 7-dehydrocholesterol) [Tuckey 2021]; 20S-hydroxylumisterol [Tuckey 2021]; 22-hydroxy-lumisterol [Tuckey 2021]; 27-hydroxydehydrocholesterol (inhibits the conversion of ergosterol by 25%) [Tuckey 2021]; 7-dehydrocholesterol (0.03 mM, inhibits the conversion of ergosterol to brassicasterol by 93%) [Tuckey 2021]; 8-dehydrocholesterol [Tuckey 2021]; not inhibitory: 7-dehydropregnenolone, 25(OH)7-dehydrocholesterol, L3 or vitamin D3 [Tuckey 2021]
Ki in Rattus norvegicus: 0.00016-0.00024 mM for trans-1,4-Bis-(2-chlorobenzylaminomethyl)cyclohexane dihydrochloride [Niemiro 1965]; 0.0014 mM for 20,25-Diazacholesterol [Niemiro 1965]; 0.047-0.083 mM for Triparanol [Niemiro 1965]; 0.000109 mM for trans-1,4-Bis-(2-chlorobenzylaminomethyl)cyclohexane dihydrochloride [Lee 1997]
KM in Rattus norvegicus: 1.14 mM for 7-dehydrocholesterol [Niemiro 1965]; 0.21 mM for ergosterol [Lee 1997]; 0.28 mM for NADPH (substrate ergosterol, pH 7.5, 37°C) [Tuckey 2021]
Specific activity in Rattus norvegicus: 0.00011 µmol/min/mg (testis enzyme, extract) [Lee 1997]; 0.00108 µmol/min/mg (solubilized by 1.5% 3-[3-(cholamidopropyl)-dimethylammonio]-1-propanesulfonate, i.e. CHAPS, from microsomes) [Lee 1997]; 0.0023 µmol/min/mg (liver enzyme, extract) [Lee 1997]; 0.000756 µmol/min/mg [Shefer 1998]
Localisation in Rattus norvegicus: microsome (cytosolic sterol carrier protein required for activity) [Srikantaiah 1978]; microsome fraction plus soluble fraction [Björkhem 1973, Dempsey 1964]; microsome [Banik 1971, Lee 1997, Waterham 2000, Tuckey 2021]; subcellular localization [Banik 1971]; microsome (probably additional soluble cofactor required) [Dempsey 1964]; cytosol (105000 x g fraction supernatant) [Dempsey 1965]; microsome (cytosolic lipid transfer protein stimulates membrane bound enzyme activity) [Trzaskos 1983]; smooth endoplasmic reticulum (microsomal) [Shefer 1998]
Source tissue in Rattus norvegicus: liver [Srikantaiah 1978, Björkhem 1973, Dempsey 1964, Niemiro 1965, Dempsey 1965, Trzaskos 1983, Wilton 1968, Lee 1997, Waterham 2000, Shefer 1998, Lee 2002, Tuckey 2021]; brain [Banik 1971, Lee 2002]; myelin (15-20% of total activiy in brain, lipid exchange between microsomes and myelin) [Banik 1971]; testis [Lee 1997]; adrenal gland [Lee 2002]; brain (mainly expressed in) [Lee 2002]; intestine [Lee 2002]; kidney [Lee 2002]; kidney (low expression level) [Lee 2002]; liver (mainly expressed in) [Lee 2002]; lung [Lee 2002]; developmental/age-related expression pattern of Dhcr7-AS-1 [Lee 2002]; developmental/age-related expression pattern of Dhcr7-AS-2 [Lee 2002]; splicing variants Dhcr7-AS-1-5 are differentially expressed in the tissues [Lee 2002]; Leydig cell (progenitor cells, immature cells, and adult cells, differentially expressed transcripts and enzyme expression levels during development and differentiation, overview) [Anbalagan 2004]
Subunits in Rattus norvegicus: ? * 54200, SDS-PAGE [Waterham 2000]; protein structure [Correa-Cerro 2005]
Molecular weight in Rattus norvegicus: 54200 Da (? * 54200, SDS-PAGE) [Waterham 2000]
pH optimum in Rattus norvegicus: 7.3 (assay at, phosphate buffer 0.1 M) [Dempsey 1964]; 6.8 (assay at) [Trzaskos 1983]
Temperature optimum in Rattus norvegicus: 37 °C (assay at) [Dempsey 1964, Niemiro 1965, Trzaskos 1983]
Cloning in Rattus norvegicus: expression in Saccharomyces cerevisiae with c-myc epitope [Waterham 2000]; gene Dhcr7, chromosome mapping to 8q2.1, DNA and amino acid sequence determination and analysis of the full-length gene and the splicing variants Dhcr7-AS-1-5, gene structure, physical map, 5 alternative splicing variants [Lee 2002]; gene Dhcr7, DNA and amino acid sequence determination and analysis, 1723 nucleotides, about 636 base pairs, gene structure, physical map, transcript half-life, alternative splicing variant 4 [Lee 2002]; gene Dhcr7, DNA and amino acid sequence determination and analysis, gene structure, 1474 nucleotides, about 387 base pairs, physical map, transcript half-life, alternative splicing variant 1 [Lee 2002]; gene Dhcr7, DNA and amino acid sequence determination and analysis, gene structure, 1595 nucleotides, about 508 base pairs, physical map, transcript half-life, alternative splicing variant 2 [Lee 2002]; analysis of differentially expressed transcripts of gene dhcr7 in progenitor Leydig cells and in immature Leydig cells, increased expression of the enzyme during differentiation process [Anbalagan 2004]; DNA and amino acid sequence determination, gene structure and organization, gene dhcr7 maps to chromosome 8q2.1 [Correa-Cerro 2005]
Purification in Rattus norvegicus: partially [Dempsey 1965, Lee 1997]
Application in Rattus norvegicus: diagnostics (enzyme is a key marker of early Leydig cell steroidogenesis, using the technique of differential display RT-PCR) [Anbalagan 2004]
Names used in Rattus norvegicus: sterol DELTA7-reductase [Lee 1997, Waterham 2000]; 3-hydroxysterol DELTA7-reductase [Shefer 1998, Honda 1999]; Dhcr7 [Lee 2002, Anbalagan 2004, Correa-Cerro 2005, Tuckey 2021]; Dhcr7-AS-1 [Lee 2002]; Dhcr7-AS-2 [Lee 2002]; Dhcr7-AS-4 [Lee 2002]; 3beta-hydroxysterol DELTA7-reductase [Correa-Cerro 2005]

Protein in Mus musculus: studied in [Kandutsch 1962, Correa-Cerro 2005, Lin 2006, Tadjuidje 2006, Hagiwara 2007, Marcos 2007, Serra 2010, Jiang 2010, Matabosch 2010, Zou 2011, Kim 2016, Liu 2014]; Dhcr7 (O88455) (3 isozymes of enzyme Dhcr7 through alternative splicing of gene Dhcr7) [Lee 2002]; Dhcr7 (O88455) [Genaro-Mattos 2019]
Natural substrates and products in Mus musculus: cholesta-5,7-dien-3-beta-ol + NADPH -> cholesterol + NADP+ [Kandutsch 1962]; cholesta-5,7-dien-3beta-ol + NADPH -> cholesterol + NADP+ (enzyme catalyzes the terminal step in cholesterol biosynthesis by reducing 7-dehydrocholesterol) [Lee 2002]; enzyme is regulated through tissue-specific transcription and differential alternative splicing [Lee 2002]; 7-dehydrodesmosterol + NADPH -> desmosterol + NADP+ [Correa-Cerro 2005]; cholesta-5,7-dien-3beta-ol + NADPH -> cholesterol + NADP+ [Correa-Cerro 2005]; cholesterol + NADP+ -> cholesta-5,7-dien-3beta-ol + NADPH + H+ [Kim 2016, Liu 2014]; desmosterol + NADP+ -> 7-dehydrodesmosterol + NADPH + H+ [Kim 2016, Liu 2014]
Substrates and products in Mus musculus: cholesta-5,7-dien-3beta-ol + NADPH -> cholesterol + NADP+ [Kandutsch 1962, Hagiwara 2007, Marcos 2007]; cholesta-5,7-dien-3beta-ol + NADPH -> cholesterol + NADP+ (i.e. 7-dehydrocholesterol) [Lee 2002, Correa-Cerro 2005]
Cofactors in Mus musculus: NADH (low activity) [Kandutsch 1962]; NADPH [Kandutsch 1962, Lee 2002, Correa-Cerro 2005, Hagiwara 2007, Marcos 2007]; NADP+ [Kim 2016, Liu 2014]
Inhibitors (-) in Mus musculus: 7-dehydrocholesterol (more than 1.1 mM) [Kandutsch 1962]; AY9944 (noncompetitive, specific inhibitor) [Correa-Cerro 2005]; BM15.766 (noncompetitive, specific inhibitor) [Correa-Cerro 2005]; 1,4-bis-[2-chlorobenzylaminomethyl]-cyclohexane (AY-9944) [Hagiwara 2007]; 1-[3-(2,4,6-trimethoxybenzoyl)propyl]-pyrrolidinium chloride [Kim 2016]; acebutolol [Kim 2016]; altanserin [Kim 2016]; aripiprazole [Kim 2016]; AY9944 (i.e.trans-1,4-bis(2-chloro-benzylaminomethyl)) [Kim 2016]; buspirone [Kim 2016]; captopril [Kim 2016]; CGS 12066B [Kim 2016]; cisapride [Kim 2016]; clobenpropit [Kim 2016]; dofetilide [Kim 2016]; donepezil [Kim 2016]; droperidol [Kim 2016]; E-4031 [Kim 2016]; esmolol [Kim 2016]; fluoxetine [Kim 2016]; formoterol [Kim 2016]; haloperidol [Kim 2016]; ifenprodil [Kim 2016]; isoxsuprine [Kim 2016]; lobeline [Kim 2016]; lofexidine [Kim 2016]; loxoprofen [Kim 2016]; N-(3-trifluoromethylphenyl)piperazine [Kim 2016]; nafadotride [Kim 2016]; naftopidil [Kim 2016]; nefazodone [Kim 2016]; oxybutynin [Kim 2016]; pergolide [Kim 2016]; perospirone [Kim 2016]; pirenperone [Kim 2016]; procaine [Kim 2016]; risperidone [Kim 2016]; salmeterol [Kim 2016]; trazodone [Kim 2016]; vesamicol [Kim 2016]
KM in Mus musculus: 1.14 mM for 7-dehydrocholesterol [Kandutsch 1962]
Function in Mus musculus: dehydrosterol reductase, DHCR7, deficiency is associated with Smith-Lemli-Opitz syndrome, phenotype, overview. In DHCR7 deficient mice, dehydrodesmosterol, a uniquely major sterol component in hair, is the dominant hair DELTA7 sterol [Serra 2010]; physiological function (quantitative proteomics analysis of Smith-Lemli-Opitz syndrome and lathosterolosis mouse brain tissue shows that multiple biological pathways are affected affected in Dhcr7-deficient and lathosterol 5-desaturase-deficient E18.5 embryos. These include alterations in mevalonate metabolism, apoptosis, glycolysis, oxidative stress, protein biosynthesis, intracellular trafficking, and cytoskeleton. Deficiency leads to increased expression of isoprenoid and cholesterol synthetic enzymes, possibly due to the altered posttranslational modification of Rab7, a small GTPase) [Jiang 2010]; physiological function (construction of an adeno-associated virus vector containing the DHCR7 gene and infusion of this vector into mice deficient for the enzyme leads to identification of the introduced DHCR7 gene in liver, expression of mRNA production of a functional enzyme. Evidence of functionality comes from the ability to partially normalize the serum ratio of 7-dehydrocholesterol/cholesterol in treated animals, apparently by increasing cholesterol production with concomitant decrease in the 7-dehydrocholesterol precursor. By five weeks after treatment the mean ratio for 7 animals has fallen to 0.05 while the ratio for untreated littermate controls has risen to 0.14) [Matabosch 2010]; physiological function (microsomes from the livers of mice in which hepatic cytochrome P450 reductase expression is extinguished during maturation contain negligible levels of NADPH-cytochrome P450 reductase but have 2.5fold greater DHCR7 activity than microsomes from wild-type mice. DHCR7 protein levels are elevated twofold in NADPH-cytochrome P450 reductase-null microsomes. Addition of NADPH-cytochrome P450 reductase to these microsomes provides no stimulation of DHCR7 activity) [Zou 2011]
Localisation in Mus musculus: microsome [Kandutsch 1962]; subcellular localization [Kandutsch 1962]; nucleus [Kandutsch 1962]
Source tissue in Mus musculus: brain [Kandutsch 1962, Jiang 2010, Genaro-Mattos 2019]; kidney (low activity) [Kandutsch 1962]; liver [Kandutsch 1962]; spleen (low activity) [Kandutsch 1962]; testis [Kandutsch 1962]; L-929 cell [Lee 2002]; liver (mutation apoB38.9 in apolipoprotein B results in a hypobetalipoproteinemia-like phenotype and leads to downregulation of enzyme and several other cholesterogenic enzymes) [Lin 2006]; Neuro-2a cell [Hagiwara 2007]; ScN2a cell [Hagiwara 2007]; hair (sterol spectra in hair from wild-type and Dhcr7 mutant mice, overview) [Serra 2010]; skin [Serra 2010]; Neuro2A cell [Kim 2016, Liu 2014]
Variants in Mus musculus: ectopic and increased cholesterol formation achieved by overexpression of mural Dhcr7 in Xenopus laevis leads to an expansion of the embryonic brain, at least in part at the expense of eye formation [Tadjuidje 2006]; T93M (naturally occuring mutation involved in Dhcr7 deficiency and the Smith-Lemli-Opitz syndrome, overview) [Serra 2010]
Subunits in Mus musculus: protein structure [Correa-Cerro 2005]
pH optimum in Mus musculus: 5.6 (acetate buffer) [Kandutsch 1962]; 6.2 (citrate buffer) [Kandutsch 1962]; 7.3 (Tris-maleate buffer) [Kandutsch 1962]
Cloning in Mus musculus: DNA and amino acid sequence determination, gene structure and organization, gene dhcr7 maps to chromosome 7F5 [Correa-Cerro 2005]
Application in Mus musculus: medicine (mutation apoB38.9 in apolipoprotein B results in a hypobetalipoproteinemia-like phenotype and leads to downregulation of enzyme and several other cholesterogenic enzymes) [Lin 2006]; medicine (a 7-dehydrosterol reductase deficiency is known as Smith-Lemli-Opitz syndrome) [Marcos 2007]; medicine (although cholesterol synthesis is impaired in both Dhcr7-deficient and lathosterol 5-desaturase-deficient embryonic brain tissues, the synthesis of nonsterol isoprenoids may be increased and thus contribute to Smith-Lemli-Opitz syndrome and lathosterolosis pathology) [Jiang 2010]; medicine (construction of an adeno-associated virus vector containing the DHCR7 gene and infusion of this vector into mice deficient for the enzyme leads to identification of the introduced DHCR7 gene in liver, expression of mRNA production of a functional enzyme. Evidence of functionality comes from the ability to partially normalize the serum ratio of 7-dehydrocholesterol/cholesterol in treated animals, apparently by increasing cholesterol production with concomitant decrease in the 7-dehydrocholesterol precursor. By five weeks after treatment the mean ratio for 7 animals has fallen to 0.05 while the ratio for untreated littermate controls has risen to 0.14) [Matabosch 2010]; medicine (in a time-pregnant mouse model where wild-type and Dhcr7+/- embryos are maternally exposed to aripiprazole or vehicle, aripiprazole and its metabolites are transported across the placenta and reach the brain of offspring. Maternal aripiprazole exposure leads to decreased viability of embryos and increased 7-DHC levels, regardless of maternal or offspring Dhcr7 genotype. Dhcr7+/- pups are more vulnerable to maternal aripiprazole exposure than their wild-type littermates, and maternal Dhcr7+/- genotype also exacerbates offspring response to aripiprazole treatment. Both 7-DHC levels and 7-DHC/cholesterol ratio is the highest in Dhcr7+/- pups from Dhcr7+/- mothers exposed to aripiprazole) [Genaro-Mattos 2019]
Names used in Mus musculus: Dhcr7 [Lee 2002, Correa-Cerro 2005, Hagiwara 2007, Marcos 2007, Serra 2010, Matabosch 2010, Kim 2016, Liu 2014]; 3beta-hydroxysterol DELTA7-reductase [Correa-Cerro 2005]; 3beta-hydroxysterol-DELTA7-reductase [Marcos 2007]

Protein in Zea mays: maize [Rahier 1996]
Reaction and mechanism in Zea mays: cholesterol + NADP+ = cholesta-5,7-dien-3beta-ol + NADPH + H+ (carbocationic intermediate, mechanism) [Rahier 1996]
Natural substrates and products in Zea mays: cholesta-5,7-dien-3-beta-ol + NADPH -> cholesterol + NADP+ [Rahier 1996]
Substrates and products in Zea mays: cholesta-5,7-dien-3beta-ol + NADPH -> cholesterol + NADP+ [Rahier 1996]
Cofactors in Zea mays: NADPH [Rahier 1996]
Inhibitors (-) in Zea mays: 6,7-diaza-5alpha-cholest-8(14)-en-3beta-ol [Rahier 1996]; 6,7-diaza-5beta-cholest-8(14)-en-3beta-ol [Rahier 1996]; 6-aza-B-homo-5alpha-cholest-7-en-3beta-ol [Rahier 1996]; 6-aza-B-homo-5alpha-cholest-8-en-3beta-ol [Rahier 1996]; 8beta-cyano-6,7-diaza-5alpha-cholest-5-en-3beta-ol [Rahier 1996]; cholest-5,7-dien-3beta-ol [Rahier 1996]
Ki in Zea mays: 0.00005 mM for 6,7-diaza-5alpha-cholest-8(14)-en-3beta-ol [Rahier 1996]; 0.00007 mM for 6-aza-B-homo-5alpha-cholest-7-en-3beta-ol [Rahier 1996]; 0.5 mM for cholest-5,7-dien-3beta-ol [Rahier 1996]
Localisation in Zea mays: microsome [Rahier 1996]
Source tissue in Zea mays: seedling [Rahier 1996]
Temperature optimum in Zea mays: 30 °C (assay at) [Rahier 1996]
Names used in Zea mays: DELTA5,7-sterol DELTA7-reductase [Rahier 1996]

Protein in Arabidopsis thaliana: DWF5 (Q9LDU6) [Lecain 1996]; studied in [Waterham 2000]
Natural substrates and products in Arabidopsis thaliana: cholesta-5,7-dien-3-beta-ol + NADPH -> cholesterol + NADP+ (highly regiospecific for DELTA7-bond reduction, but wide substrate specificity) [Lecain 1996]; ergosta-5,7-diene-3beta-ol + NADPH -> ergosta-5-ene-3beta-ol + NADP+ (also ergosta-5,24(28)-, ergosta-5,22,24(28)-eneols and cholesta-5,24- or cholesta-5,22,24-eneols can be formed in vivo in the mutants of Saccharomyces cerevisiae) [Lecain 1996]; cholesta-5,7-dien-3-beta-ol + NADPH -> cholesterol + NADP+ [Waterham 2000]; ergosta-5,7-diene-3beta-ol + NADPH -> ergosta-5-ene-3beta-ol + NADP+ [Waterham 2000]
Substrates and products in Arabidopsis thaliana: cholesta-5,7-dien-3beta-ol + NADPH -> cholesterol + NADP+ (wide substrate spectrum) [Lecain 1996, Waterham 2000]; ergosta-5,7,22-trien-3beta-ol + NADPH -> ergosta-5,22-diene-3beta-ol + NADP+ (i.e. ergosterol) [Lecain 1996, Waterham 2000]; ergosta-5,7-diene-3beta-ol + NADPH -> ergosta-5-eneol + NADP+ [Lecain 1996]
Cofactors in Arabidopsis thaliana: NADPH (no activity with NADH) [Lecain 1996]; NADPH [Waterham 2000]
Localisation in Arabidopsis thaliana: cytosol (low activity) [Lecain 1996]; microsome [Lecain 1996, Waterham 2000]
Cloning in Arabidopsis thaliana: expression of cDNA in Saccharomyces cerevisiae and overexpression of recombinant protein Escherichia coli, sequence analysis [Lecain 1996]; gene characterization [Waterham 2000]
Names used in Arabidopsis thaliana: sterol DELTA7-reductase [Lecain 1996, Waterham 2000]

Protein in Caenorhabditis elegans: daf-36 (Q17938) [Wollam 2011, Yoshiyama-Yanagawa 2011]
Natural substrates and products in Caenorhabditis elegans: cholesterol + O2 + NAD(P)H + H+ -> cholesta-5,7-dien-3beta-ol + NAD(P)+ + 2 H2O (first committed step in biosynthesis of Caenorhabditis elegans bile acid-like steroids called dafachronic acids) [Wollam 2011]
Substrates and products in Caenorhabditis elegans: cholesterol + O2 + NAD(P)H + H+ -> cholesta-5,7-dien-3beta-ol + NAD(P)+ + 2 H2O [Yoshiyama-Yanagawa 2011]
Function in Caenorhabditis elegans: physiological function (by controlling dafachronic acid production, enzyme DAF-36 regulates activities of nuclear receptor DAF-12 for reproductive development and longevity. Mutants deficient for the enzyme lack 7-dehydrocholesterol, revealing a 6.5fold decrease relative to wild-type, and accumulate the putative precursor, cholesterol, by 3fold. The ligand of nuclear receptor DAF-12, DELTA7-dafachronic acid, is also undetectable in the mutants, while DELTA4-dafachronic acid is below the detection limit in both wild-type and mutant) [Wollam 2011]
Localisation in Caenorhabditis elegans: microsome [Wollam 2011, Yoshiyama-Yanagawa 2011]
Variants in Caenorhabditis elegans: C122A (mutation within Rieske [2Fe-2S]-motif, complete loss of activity) [Yoshiyama-Yanagawa 2011]; D234A (mutation within non-heme Fe(II) binding motif, complete loss of activity) [Yoshiyama-Yanagawa 2011]
Cloning in Caenorhabditis elegans: expression in Sf9 cell [Wollam 2011]; expression in S2 cell [Yoshiyama-Yanagawa 2011]
Names used in Caenorhabditis elegans: DAF-36 [Wollam 2011, Yoshiyama-Yanagawa 2011]

References:
[Srikantaiah 1978] Srikantaiah, M.V.; Assef, S.; Morin, R.J. Effects of Tween 80 on liver microsomal 7-dehydrocholesterol reductase (1978), Biochem. Biophys. Res. Commun., 81, 1087-1090.
[Björkhem 1973] Björkhem, I.; Holmberg, I. Mechanism of enzymatic reduction of steroid double bonds (1973), Eur. J. Biochem., 33, 364-367.
[Banik 1971] Banik, N.L.; Davison, A.N. Exchange of sterols between myelin and other membranes of developing rat brain (1971), Biochem. J., 122, 751-758.
[Kandutsch 1962] Kandutsch, A.A. Enzymatic reduction of the DELTA7 bond of 7-dehydrocholesterol (1962), J. Biol. Chem., 237, 358-362.
[Dempsey 1964] Dempsey, M.E.; Seaton, J.D.; Schroepfer, G.J.; Trockman, R.W. The intermediary role of DELTA5,7-cholestadien-3beta-ol in cholesterol biosynthesis (1964), J. Biol. Chem., 239, 1381-1387.
[Niemiro 1965] Niemiro, R.; Fumagalli, R. Studies on the inhibitory mechanism of some hypocholesterolemic agents on 7-dehydrocholesterol DELTA-7-bond reductase activity (1965), Biochim. Biophys. Acta, 98, 624-631.
[Dempsey 1965] Dempsey, M.E. Pathways of enzymic synthesis and conversion to cholesterol of DELTA-5,7,24-cholestatrien-3beta-ol and other naturally occurring sterols (1965), J. Biol. Chem., 240, 4176-4188.
[Trzaskos 1983] Trzaskos, J.M.; Gaylor, J.L. Cytosolic modulators of activities of microsomal enzymes of cholesterol biosynthesis. Purification and characterization of a non-specific lipid-transfer protein (1983), Biochim. Biophys. Acta, 751, 52-65.
[Wilton 1968] Wilton, D.C.; Munday, K.A.; Skinner, S.J.M.; Akhtar, M. The biological conversion of 7-dehydrocholesterol into cholesterol and comments on the reduction of double bonds (1968), Biochem. J., 106, 803.
[Lecain 1996] Lecain, E.; Chenivesse, X.; Spagnoli, R.; Pompon, D. Cloning by metabolic interference in yeast and enzymic characterization of Arabidopsis thaliana sterol DELTA7-reductase (1996), J. Biol. Chem., 271, 10866-10873.
[Lee 1997] Lee, J.N.; Paik, Y.K. Cholesterol biosynthesis from lanosterol: development of a novel assay method, characterization, and solubilization of rat hepatic microsomal sterol DELTA7-reductase (1997), J. Biochem. Mol. Biol., 30, 370-377.
[Rahier 1996] Rahier, A.; Taton, M. Sterol biosynthesis: Strong inhibition of maize DELTA5,7-sterol DELTA7-reductase by novel 6-aza-B-homosteroids and other analogs of a presumptive carbocationic intermediate of the reduction reaction (1996), Biochemistry, 35, 7069-7076.
[Waterham 2000] Waterham, H.R.; Wanders, R.J.A. Biochemical and genetic aspects of 7-dehydrocholesterol reductase and Smith-Lemli-Opitz syndrome (2000), Biochim. Biophys. Acta, 1529, 340-356.
[Shefer 1998] Shefer, S.; Salen, G.; Honda, A.; Batta, A.K.; Nguyen, L.B.; Tint, G.S.; Ioannou, Y.A.; Desnick, R. Regulation of rat hepatic 3beta-hydroxysterol DELTA7-reductase: substrate specificity, competitive and non-competitive inhibition, and phosphorylation/dephosphorylation (1998), J. Lipid Res., 39, 2471-2476.
[Honda 1999] Honda, A.; Salen, G.; Shefer, S.; Batta, A.K.; Honda, M.; Xu, G.; Tint, G.S.; Matsuzaki, Y.; Shoda, J.; Tanaka, N. Bile acid synthesis in the Smith-Lemli-Opitz syndrome: effects of dehydrocholesterols on cholesterol 7.alpha-hydroxylase and 27-hydroxylase activities in rat liver (1999), J. Lipid Res., 40, 1520-1528.
[Lee 2002] Lee, J.N.; Bae, S.H.; Paik, Y.K. Structure and alternative splicing of the rat 7-dehydrocholesterol reductase gene (2002), Biochim. Biophys. Acta, 1576, 148-156.
[Anbalagan 2004] Anbalagan, M.; Yashwanth, R.; Jagannadha Rao, A. DD-RT-PCR identifies 7-dehydrocholesterol reductase as a key marker of early Leydig cell steroidogenesis (2004), Mol. Cell. Endocrinol., 219, 37-45.
[Correa-Cerro 2005] Correa-Cerro, L.S.; Porter, F.D. 3beta-hydroxysterol DELTA7-reductase and the Smith-Lemli-Opitz syndrome (2005), Mol. Genet. Metab., 84, 112-126.
[Lin 2006] Lin, X.; Chen, Z.; Yue, P.; Averna, M.; Ostlund, R.E. ; Watson, M.A. ; Schonfeldt, G. A targeted apoB38.9 mutation in mice is associated with reduced hepatic cholesterol synthesis and enhanced lipid peroxidation (2006), Am. J. Physiol. Gastrointest. Liver Physiol., 290, 1170-1176.
[Tadjuidje 2006] Tadjuidje, E.; Hollemann, T. Cholesterol homeostasis in development: The role of Xenopus 7-dehydrocholesterol reductase (Xdhcr7) in neural development (2006), Dev. Dyn., 235, 2095-2110.
[Hagiwara 2007] Hagiwara, K.; Nakamura, Y.; Nishijima, M.; Yamakawa, Y. Prevention of prion propagation by dehydrocholesterol reductase inhibitors in cultured cells and a therapeutic trial in mice (2007), Biol. Pharm. Bull., 30, 835-838.
[Marcos 2007] Marcos, J.; Shackleton, C.H.; Buddhikot, M.M.; Porter, F.D.; Watson, G.L. Cholesterol biosynthesis from birth to adulthood in a mouse model for 7-dehydrosterol reductase deficiency (Smith-Lemli-Opitz syndrome) (2007), Steroids, 72, 802-808.
[Serra 2010] Serra, M.; Matabosch, X.; Ying, L.; Watson, G.; Shackleton, C. Hair and skin sterols in normal mice and those with deficient dehydrosterol reductase (DHCR7), the enzyme associated with Smith-Lemli-Opitz syndrome (2010), J. Steroid Biochem. Mol. Biol., 122, 318-325.
[Jiang 2010] Jiang, X.S.; Backlund, P.S.; Wassif, C.A.; Yergey, A.L.; Porter, F.D. Quantitative proteomics analysis of inborn errors of cholesterol synthesis: identification of altered metabolic pathways in DHCR7 and SC5D deficiency (2010), Mol. Cell. Proteomics, 9, 1461-1475.
[Wollam 2011] Wollam, J.; Magomedova, L.; Magner, D.B.; Shen, Y.; Rottiers, V.; Motola, D.L.; Mangelsdorf, D.J.; Cummins, C.L.; Antebi, A. The Rieske oxygenase DAF-36 functions as a cholesterol 7-desaturase in steroidogenic pathways governing longevity (2011), Aging Cell, 10, 879-884.
[Yoshiyama-Yanagawa 2011] Yoshiyama-Yanagawa, T.; Enya, S.; Shimada-Niwa, Y.; Yaguchi, S.; Haramoto, Y.; Matsuya, T.; Shiomi, K.; Sasakura, Y.; Takahashi, S.; Asashima, M.; Kataoka, H.; Niwa, R. The conserved Rieske oxygenase DAF-36/Neverland is a novel cholesterol-metabolizing enzyme (2011), J. Biol. Chem., 286, 25756-25762.
[Matabosch 2010] Matabosch, X.; Ying, L.; Serra, M.; Wassif, C.A.; Porter, F.D.; Shackleton, C.; Watson, G. Increasing cholesterol synthesis in 7-dehydrosterol reductase (DHCR7) deficient mouse models through gene transfer (2010), J. Steroid Biochem. Mol. Biol., 122, 303-309.
[Zou 2011] Zou, L.; Li, L.; Porter, T.D. 7-Dehydrocholesterol reductase activity is independent of cytochrome P450 reductase (2011), J. Steroid Biochem. Mol. Biol., 127, 435-438.
[Kim 2016] Kim, H.Y.; Korade, Z.; Tallman, K.A.; Liu, W.; Weaver, C.D.; Mirnics, K.; Porter, N.A. Inhibitors of 7-dehydrocholesterol reductase: screening of a collection of pharmacologically active compounds in Neuro2a cells (2016), Chem. Res. Toxicol., 29, 892-900.
[Liu 2014] Liu, W.; Xu, L.; Lamberson, C.; Haas, D.; Korade, Z.; Porter, N.A. A highly sensitive method for analysis of 7-dehydrocholesterol for the study of Smith-Lemli-Opitz syndrome (2014), J. Lipid Res., 55, 329-337.
[Tuckey 2021] Tuckey, R.; Tang, E.; Chen, Y.; Slominski, A. Selective ability of rat 7-dehydrocholesterol reductase (DHCR7) to act on some 7-dehydrocholesterol metabolites but not on lumisterol metabolites (2021), J. Steroid Biochem. Mol. Biol., 212, 105929 .
[Genaro-Mattos 2019] Genaro-Mattos, T.C.; Allen, L.B.; Anderson, A.; Tallman, K.A.; Porter, N.A.; Korade, Z.; Mirnics, K. Maternal aripiprazole exposure interacts with 7-dehydrocholesterol reductase mutations and alters embryonic neurodevelopment (2019), Mol. Psychiatry, 24, 491-500 .